3-oxoadipate degradation (MetaCyc pathway; reactions matched in BKMS-react)

- 3-oxoadipate CoA-transferase (EC 2.8.3.6): succinyl-CoA + 3-oxoadipate = succinate + 3-oxoadipyl-CoA
   note: natural substrates
   ids: KEGG R02990; MetaCyc 3-OXOADIPATE-COA-TRANSFERASE-RXN; SABIO-RK 2842; BRENDA BR48131
- acetyl-CoA C-acyltransferase (EC 2.3.1.16) [Homo sapiens HADHB, SCP2, ACAA1, ACAA2; Mus musculus Hadhb, Scp2, Acaa1a, Acaa1b, Acaa2; Saccharomyces cerevisiae S288C POT1; Escherichia coli K-12 fadA, fadI; Arabidopsis thaliana KAT1, PED1, KAT5; Bacillus subtilis subsp. subtilis str. 168 fadA]; 3-oxoadipyl-CoA thiolase (EC 2.3.1.174) [Escherichia coli K-12 paaJ]: succinyl-CoA + acetyl-CoA = CoA + 3-oxoadipyl-CoA
   note: natural substrates
   ids: KEGG R00829; MetaCyc RXN-3641; SABIO-RK 1170; BRENDA BR48623
Gene names in square brackets are Swiss-Prot proteins with that EC number.